TRABD2A (Homo sapiens): relations recorded in Comparative Toxicogenomics Database
Pathway Commons computed the links between genes from records about chemicals. Many just mean that two genes share a chemical or a treatment in the cited papers.

TRABD2A has its expression controlled by INS [PMID 28628672]; NOG [PMID 27188386]; TGFB1 [PMID 30165855].
TRABD2A has its state changed by CXCL8 [PMID 25435355, 28238931]; HSPA1A [PMID 25435355, 31730894].
TRABD2A is affected by 17beta-estradiol [PMID 30165855]; 3-isobutyl-1-methyl-7H-xanthine [PMID 28628672]; Arsenic [PMID 25304211]; N(alpha)-methyl-L-tryptophan [PMID 31054353]; Resveratrol [PMID 25888808]; aflatoxin B1 [PMID 30157460, 32234424]; aldehyde [PMID 25014914]; aristolochic acid A [PMID 33212167]; benzo[a]pyrene [PMID 25435355, 32234424]; bisphenol A [PMID 28628672]; butanal [PMID 26079696]; dexamethasone [PMID 25047013, 28628672]; dorsomorphin [PMID 27188386]; indometacin [PMID 28628672]; methyl methanesulfonate [PMID 23649840, 26011545]; nickel atom [PMID 25583101]; pentanal [PMID 26079696]; potassium chromate [PMID 22714537]; propanal [PMID 26079696]; temozolomide [PMID 31758290]; valproic acid [PMID 23179753, 24383497, 25979313, 26272509, 27188386, 28001369 and 1 more].